A mathematical model (Homo sapiens)

Compartments: SPIKE_cell

Species
- Active_CASP10: GeneID 843
- Active_CASP9: GeneID 842
- Active_CASP8: GeneID 841
- Active_CASP7: GeneID 840
- Active_TNF: GeneID 7124
- Active_BIRC5: GeneID 332
- Active_EIF2A: GeneID 83939
- Active_TNFSF10: GeneID 8743
- Active_BIRC3: GeneID 330
- Active_XIAP: GeneID 331
- Active_EIF4G3: GeneID 8672
- Active_LMNA: GeneID 4000
- Active_CDK1: GeneID 983
- Active_CRADD: GeneID 8738
- Active_FADD: GeneID 8772
- Active_CFLAR: GeneID 8837
- Active_EIF3J: GeneID 8669
- Active_RIPK1: GeneID 8737
- Active_EIF4B: GeneID 1975
- Active_EIF4EBP1: GeneID 1978
- Active_GORASP1: GeneID 64689
- Active_BAD: GeneID 572
- Active_BAK1: GeneID 578
- Active_ROCK1: GeneID 6093
- Active_BID: GeneID 637
- Active_BAX: GeneID 581
- Active_CASP6: GeneID 839
- Active_GOLGA3: GeneID 2802
- Active_AKT1: GeneID 207
- Active_ACIN1: GeneID 22985
- Active_CASP3: GeneID 836
- Active_TNFRSF1A: GeneID 7132
- Active_PMAIP1: GeneID 5366
- Active_CASP2: GeneID 835
- Active_EIF4G2: GeneID 1982
- Active_RPS6KA3: GeneID 6197
- Active_LRDD: GeneID 55367
- Active_EIF4G1: GeneID 1981
- Active_PPP1CA: GeneID 5499
- Active_ENDOG: GeneID 2021
- Active_DAPK3: GeneID 1613
- Active_DAPK1: GeneID 1612
- Active_RPS6KA1: GeneID 6195
- Active_GSN: GeneID 2934
- Active_SH3GLB1: GeneID 51100
- Active_APAF1: GeneID 317
- Active_HTRA2: GeneID 27429
- Active_SPTAN1: GeneID 6709
- Active_DYNLL1: GeneID 8655
- Active_CTNNB1: GeneID 1499
- Active_TNFRSF10A: GeneID 8797
- Active_DIABLO: GeneID 56616
- Active_TRAF2: GeneID 7186
- Active_BBC3: GeneID 27113
- Active_TNFRSF10B: GeneID 8795
- Active_TNFRSF10C: GeneID 8794
- Active_EIF2S2: GeneID 8894
- Active_BCL2L11: GeneID 10018
- Active_TRADD: GeneID 8717
- Active_ATG5: GeneID 9474
- Active_BCL2: GeneID 596
- Active_BCL2L2: GeneID 599
- Active_BCL2L1: GeneID 598
- Active_BIRC2: GeneID 329
- Active_EIF2S3: GeneID 1968
- Active_MCL1: GeneID 4170
- Active_FAS: GeneID 355
- Active_CYCS: GeneID 54205
- Active_DFFA: GeneID 1676
- Active_DFFB: GeneID 1677
- Active_FASLG: GeneID 356
- Active_BIRC6: GeneID 57448
- Active_AIFM1: GeneID 9131
- Active_PARP1: GeneID 142
- Active_BCL2A1: GeneID 597
- Active_BCL2L10: GeneID 10017
- Active_BIK: GeneID 638
- Active_HRK: GeneID 8739
- Active_BMF: GeneID 90427
- Active_BNIP3: GeneID 664
- Active_NFKBIA: GeneID 4792
- Active_NFKBIB: GeneID 4793
- Active_NFKBIE: GeneID 4794
- Active_MYL12A: GeneID 10627
- Active_MYL5: GeneID 4636
- Active_MYL10: GeneID 93408
- Active_MYL12B: GeneID 103910
- Active_MYL7: GeneID 58498
- Active_NAIP: GeneID 4671
- Active_BIRC7: GeneID 79444
- Active_BIRC8: GeneID 112401
- ATP
- DNA repair: symbol DNA_repair; fixed
- DNA fragmentation: symbol DNA_fragmentation; fixed
- IRES-mediated translation: symbol cap_independent_translation; fixed
- cap-dependent translation initiation: symbol protein_translation; fixed
- chromatin condensation: symbol chromatin_condensation; fixed
- cytosk. stability: symbol cytosk_stability; fixed
- membrane blebbing: symbol membrane_blebbing; fixed
- nuclear integrity: symbol nuclear_integrity; fixed
- Golgi fragmentation: symbol Golgi_fragmentation; fixed
- Active_myosin II: symbol Active_myosin_II; GeneID WSC:F-000019
- Active_PIDDosome: symbol Active_PIDDosome; GeneID 8738; GeneID 55367; GeneID 835
- Active_DISC (Primary complex) FADD, CASP8, CASP10: symbol Active_DISC; GeneID 8837; GeneID 355
- Active_IKK complex: symbol Active_IKK
- Active_APAF1-CASP9 precursor: symbol Active_apoptosome; GeneID 54205; GeneID 842; GeneID 317
- BCL2 family (Anti-apoptotic): symbol BCL2_fam; GeneID 596; GeneID 598; GeneID 599; GeneID 4170; GeneID 597; GeneID 10017
- BH3 family: symbol BH3_fam; GeneID 637; GeneID 10018; GeneID 638; GeneID 572; GeneID 8739; GeneID 27113; GeneID 5366; GeneID 90427
- I-kappa-B: symbol IkB; GeneID 4792; GeneID 4793; GeneID 4794
- mysoin light chains, regulatory non muscle: symbol RLC__nonmuscle_; GeneID 10627; GeneID 4636; GeneID 93408; GeneID 103910; GeneID 58498
- IAP/Birc family: symbol IAP_fam; GeneID 4671; GeneID 329; GeneID 330; GeneID 331; GeneID 332; GeneID 57448; GeneID 79444; GeneID 112401
- NonActive_BIRC2: GeneID 329
- NonActive_BIRC3: GeneID 330
- NonActive_ATG5: GeneID 9474
- NonActive_BIRC5: GeneID 332
- NonActive_APAF1: GeneID 317
- NonActive_RIPK1: GeneID 8737
- NonActive_EIF3J: GeneID 8669
- NonActive_TNFRSF10B: GeneID 8795
- NonActive_BIRC6: GeneID 57448
- NonActive_XIAP: GeneID 331
- NonActive_DFFA: GeneID 1676
- NonActive_EIF4B: GeneID 1975
- NonActive_CASP7: GeneID 840
- NonActive_TRADD: GeneID 8717
- NonActive_CASP3: GeneID 836
- NonActive_CASP9: GeneID 842
- NonActive_CTNNB1: GeneID 1499
- NonActive_EIF2A: GeneID 83939
- NonActive_GORASP1: GeneID 64689
- NonActive_ROCK1: GeneID 6093
- NonActive_BID: GeneID 637
- NonActive_BAX: GeneID 581
- NonActive_CASP2: GeneID 835
- NonActive_MCL1: GeneID 4170
- NonActive_BAK1: GeneID 578
- NonActive_PARP1: GeneID 142
- NonActive_DIABLO: GeneID 56616
- NonActive_HTRA2: GeneID 27429
- NonActive_FADD: GeneID 8772
- NonActive_FAS: GeneID 355
- NonActive_IKK complex: symbol NonActive_IKK
- NonActive_TNFRSF10A: GeneID 8797
- NonActive_ENDOG: GeneID 2021
- NonActive_GOLGA3: GeneID 2802
- NonActive_LMNA: GeneID 4000
- NonActive_TRAF2: GeneID 7186
- NonActive_TNFRSF1A: GeneID 7132
- NonActive_BCL2L2: GeneID 599
- NonActive_BCL2L11: GeneID 10018
- NonActive_CASP10: GeneID 843
- NonActive_BCL2: GeneID 596
- NonActive_BCL2L1: GeneID 598
- NonActive_CASP8: GeneID 841
- NonActive_BAD: GeneID 572
- NonActive_CRADD: GeneID 8738
- NonActive_ACIN1: GeneID 22985
- NonActive_AIFM1: GeneID 9131
- NonActive_DAPK3: GeneID 1613
- NonActive_DFFB: GeneID 1677
- NonActive_DAPK1: GeneID 1612
- NonActive_CYCS: GeneID 54205
- NonActive_GSN: GeneID 2934
- NonActive_EIF4EBP1: GeneID 1978
- NonActive_TNFRSF10C: GeneID 8794
- NonActive_SPTAN1: GeneID 6709
- NonActive_EIF4G1: GeneID 1981
- NonActive_EIF4G3: GeneID 8672
- NonActive_CASP6: GeneID 839
- NonActive_EIF2S2: GeneID 8894
- NonActive_EIF4G2: GeneID 1982
- NonActive_EIF2S3: GeneID 1968
- NonActive_myosin II: symbol NonActive_myosin_II; GeneID WSC:F-000019
- NonActive_MYL12A: GeneID 10627
- NonActive_MYL5: GeneID 4636
- NonActive_MYL10: GeneID 93408
- NonActive_MYL12B: GeneID 103910
- NonActive_MYL7: GeneID 58498
- NonActive_NFKBIA: GeneID 4792
- NonActive_NFKBIB: GeneID 4793
- NonActive_NFKBIE: GeneID 4794
- mRNA_CDK1: GeneID 983
- mRNA_BCL2: GeneID 596
- mRNA_XIAP: GeneID 331
- mRNA_BIRC2: GeneID 329
- mRNA_APAF1: GeneID 317
- mRNA_EIF4G2: GeneID 1982

Reactions
1. myosin II_containment: (nothing) => Active_myosin II
2. _containment: Active_CRADD + Active_LRDD + Active_CASP2 <=> Active_PIDDosome
3. DISC (Primary complex) FADD, CASP8, CASP10_containment: Active_CFLAR + Active_FAS <=> Active_DISC (Primary complex) FADD, CASP8, CASP10
4. IKK complex_containment: (nothing) => Active_IKK complex
5. APAF1-CASP9 precursor_containment: Active_CYCS + Active_CASP9 + Active_APAF1 <=> Active_APAF1-CASP9 precursor
6. Regulation_of_DIABLO_on_BIRC2_using_Physical Interaction (conformational transition): NonActive_BIRC2 => Active_BIRC2
   inhibitor: Active_DIABLO
7. Regulation_of_DIABLO_on_BIRC3_using_Physical Interaction (conformational transition): NonActive_BIRC3 => Active_BIRC3
   inhibitor: Active_DIABLO
8. Regulation_of_FADD_on_ATG5_using_Physical Interaction (conformational transition): NonActive_ATG5 => Active_ATG5
   catalyst: Active_FADD
9. Regulation_of_DIABLO_on_BIRC5_using_Physical Interaction (conformational transition): NonActive_BIRC5 => Active_BIRC5
   inhibitor: Active_DIABLO
10. Regulation_of_CYCS_on_APAF1_using_Physical Interaction (conformational transition): NonActive_APAF1 => Active_APAF1
   catalyst: Active_CYCS
11. Regulation_of_FADD_on_RIPK1_using_Physical Interaction (conformational transition): NonActive_RIPK1 => Active_RIPK1
   catalyst: Active_FADD
12. Regulation_of_CASP3_on_EIF3J_using_Proteolytic Processing (degradation): NonActive_EIF3J => Active_EIF3J
   inhibitor: Active_CASP3
13. Regulation_of_EIF4G1_on_protein translation_using_Other: cap-dependent translation initiation => cap-dependent translation initiation
   catalyst: Active_EIF4G1
14. Regulation_of_EIF4G3_on_protein translation_using_Other: cap-dependent translation initiation => cap-dependent translation initiation
   catalyst: Active_EIF4G3
15. Regulation_of_EIF2A_on_protein translation_using_Other: cap-dependent translation initiation => cap-dependent translation initiation
   catalyst: Active_EIF2A
16. Regulation_of_EIF4B_on_protein translation_using_Other: cap-dependent translation initiation => cap-dependent translation initiation
   catalyst: Active_EIF4B
17. Regulation_of_EIF4EBP1_on_protein translation_using_Other: cap-dependent translation initiation => cap-dependent translation initiation
   catalyst: Active_EIF4EBP1
18. Regulation_of_EIF3J_on_protein translation_using_Dephosphorylation (dephosphorylation): cap-dependent translation initiation => cap-dependent translation initiation
   catalyst: Active_EIF3J
19. Regulation_of_EIF4G2_on_cap-independent translation_using_Other: IRES-mediated translation => IRES-mediated translation
   catalyst: Active_EIF4G2
20. Regulation_of_TNFRSF10A_on_TNFRSF10B_using_Physical Interaction (conformational transition): NonActive_TNFRSF10B => Active_TNFRSF10B
   catalyst: Active_TNFRSF10A
21. Regulation_of_HTRA2_on_BIRC6_using_Physical Interaction (conformational transition): NonActive_BIRC6 => Active_BIRC6
   inhibitor: Active_HTRA2
22. Regulation_of_HTRA2_on_BIRC3_using_Physical Interaction (conformational transition): NonActive_BIRC3 => Active_BIRC3
   inhibitor: Active_HTRA2
23. Regulation_of_HTRA2_on_BIRC2_using_Physical Interaction (conformational transition): NonActive_BIRC2 => Active_BIRC2
   inhibitor: Active_HTRA2
24. Regulation_of_HTRA2_on_XIAP_using_Physical Interaction (conformational transition): NonActive_XIAP => Active_XIAP
   inhibitor: Active_HTRA2
25. Regulation_of_DIABLO_on_BIRC6_using_Physical Interaction (conformational transition): NonActive_BIRC6 => Active_BIRC6
   inhibitor: Active_DIABLO
26. Regulation_of_CASP7_on_DFFA_using_Proteolytic Processing (degradation): NonActive_DFFA => Active_DFFA
   inhibitor: Active_CASP7
27. Regulation_of_CASP3_on_EIF4B_using_Proteolytic Processing (degradation): NonActive_EIF4B => Active_EIF4B
   inhibitor: Active_CASP3
28. Regulation_of_TNFRSF10A_on_RIPK1_using_Physical Interaction (conformational transition): NonActive_RIPK1 => Active_RIPK1
   catalyst: Active_TNFRSF10A
29. Regulation_of_TNFRSF10B_on_RIPK1_using_Physical Interaction (conformational transition): NonActive_RIPK1 => Active_RIPK1
   catalyst: Active_TNFRSF10B
30. Regulation_of_BIRC2_on_CASP7_using_Physical Interaction (conformational transition): NonActive_CASP7 => Active_CASP7
   inhibitor: Active_BIRC2
31. Regulation_of_BIRC3_on_CASP7_using_Physical Interaction (conformational transition): NonActive_CASP7 => Active_CASP7
   inhibitor: Active_BIRC3
32. Regulation_of_TNFRSF10A_on_TRADD_using_Physical Interaction (conformational transition): NonActive_TRADD => Active_TRADD
   catalyst: Active_TNFRSF10A
33. Regulation_of_TNFRSF10B_on_TRADD_using_Physical Interaction (conformational transition): NonActive_TRADD => Active_TRADD
   catalyst: Active_TNFRSF10B
34. Regulation_of_XIAP_on_CASP3_using_Ubiquitination (ubiquitination): NonActive_CASP3 => Active_CASP3
   inhibitor: Active_XIAP
35. Regulation_of_BIRC3_on_CASP3_using_Physical Interaction (conformational transition): NonActive_CASP3 => Active_CASP3
   inhibitor: Active_BIRC3
36. Regulation_of_XIAP_on_CASP9_using_Physical Interaction (conformational transition): NonActive_CASP9 => Active_CASP9
   inhibitor: Active_XIAP
37. Regulation_of_CASP3_on_CTNNB1_using_Proteolytic Processing (degradation): NonActive_CTNNB1 => Active_CTNNB1
   inhibitor: Active_CASP3
38. Regulation_of_CASP3_on_EIF2A_using_Proteolytic Processing (degradation): NonActive_EIF2A => Active_EIF2A
   inhibitor: Active_CASP3
39. Regulation_of_BIRC5_on_CASP9_using_Physical Interaction (conformational transition): NonActive_CASP9 => Active_CASP9
   inhibitor: Active_BIRC5
40. Regulation_of_CASP3_on_GORASP1_using_Proteolytic Processing (degradation): NonActive_GORASP1 => Active_GORASP1
   inhibitor: Active_CASP3
41. Regulation_of_BIRC6_on_CASP9_using_Physical Interaction (conformational transition): NonActive_CASP9 => Active_CASP9
   inhibitor: Active_BIRC6
42. Regulation_of_CASP3_on_BIRC2_using_Proteolytic Processing (degradation): NonActive_BIRC2 => Active_BIRC2
   inhibitor: Active_CASP3
43. Regulation_of_CASP3_on_ROCK1_using_Proteolytic Processing (degradation): NonActive_ROCK1 => Active_ROCK1
   catalyst: Active_CASP3
44. Regulation_of_CASP2_on_BID_using_Proteolytic Processing (degradation): NonActive_BID => Active_BID
   catalyst: Active_CASP2
45. Regulation_of_BAX_on_BAX_using_Physical Interaction (conformational transition): NonActive_BAX => Active_BAX
   catalyst: Active_BAX
46. Regulation_of_BIRC3_on_CASP9_using_Physical Interaction (conformational transition): NonActive_CASP9 => Active_CASP9
   inhibitor: Active_BIRC3
47. Regulation_of_CASP3_on_CASP2_using_Proteolytic Processing (degradation): NonActive_CASP2 => Active_CASP2
   catalyst: Active_CASP3
48. Regulation_of_BIRC6_on_CASP3_using_Physical Interaction (conformational transition): NonActive_CASP3 => Active_CASP3
   inhibitor: Active_BIRC6
49. Regulation_of_BBC3_on_MCL1_using_Physical Interaction (conformational transition): NonActive_MCL1 => Active_MCL1
   inhibitor: Active_BBC3
50. Regulation_of_MCL1_on_BAK1_using_Physical Interaction (conformational transition): NonActive_BAK1 => Active_BAK1
   inhibitor: Active_MCL1
51. Regulation_of_BCL2L11_on_BAX_using_Other: NonActive_BAX => Active_BAX
   catalyst: Active_BCL2L11
52. Regulation_of_CASP9_on_BIRC6_using_Proteolytic Processing (degradation): NonActive_BIRC6 => Active_BIRC6
   inhibitor: Active_CASP9
53. Regulation_of_CASP3_on_CASP7_using_Proteolytic Processing (degradation): NonActive_CASP7 => Active_CASP7
   catalyst: Active_CASP3
54. Regulation_of_BCL2L11_on_MCL1_using_Physical Interaction (conformational transition): NonActive_MCL1 => Active_MCL1
   inhibitor: Active_BCL2L11
55. Regulation_of_BCL2L2_on_BAK1_using_Physical Interaction (conformational transition): NonActive_BAK1 => Active_BAK1
   inhibitor: Active_BCL2L2
56. Regulation_of_CASP7_on_PARP1_using_Proteolytic Processing (degradation): NonActive_PARP1 => Active_PARP1
   inhibitor: Active_CASP7
57. Regulation_of_CASP3_on_DFFA_using_Proteolytic Processing (degradation): NonActive_DFFA => Active_DFFA
   inhibitor: Active_CASP3
58. Regulation_of_BIRC6_on_DIABLO_using_Ubiquitination (ubiquitination): NonActive_DIABLO => Active_DIABLO
   inhibitor: Active_BIRC6
59. Regulation_of_BAK1_on_BAK1_using_Physical Interaction (conformational transition): NonActive_BAK1 => Active_BAK1
   catalyst: Active_BAK1
60. Regulation_of_BIRC6_on_HTRA2_using_Ubiquitination (ubiquitination): NonActive_HTRA2 => Active_HTRA2
   inhibitor: Active_BIRC6
61. Regulation_of_CASP3_on_BIRC6_using_Proteolytic Processing (degradation): NonActive_BIRC6 => Active_BIRC6
   inhibitor: Active_CASP3
62. Regulation_of_BCL2L2_on_BAX_using_Physical Interaction (conformational transition): NonActive_BAX => Active_BAX
   inhibitor: Active_BCL2L2
63. Regulation_of_BIRC6_on_CASP7_using_Physical Interaction (conformational transition): NonActive_CASP7 => Active_CASP7
   inhibitor: Active_BIRC6
64. Regulation_of_XIAP_on_CASP7_using_Physical Interaction (conformational transition): NonActive_CASP7 => Active_CASP7
   inhibitor: Active_XIAP
65. Regulation_of_BAK1_on_BAX_using_Physical Interaction (conformational transition): NonActive_BAX => Active_BAX
   catalyst: Active_BAK1
66. Regulation_of_PARP1_on_DNA repair_using_Other: DNA repair => DNA repair
   catalyst: Active_PARP1
67. Regulation_of_PMAIP1_on_MCL1_using_Physical Interaction (conformational transition): NonActive_MCL1 => Active_MCL1
   inhibitor: Active_PMAIP1
68. Regulation_of_FAS_on_FADD_using_Physical Interaction (conformational transition): NonActive_FADD => Active_FADD
   catalyst: Active_FAS
69. Regulation_of_FASLG_on_FAS_using_Physical Interaction (conformational transition): NonActive_FAS => Active_FAS
   catalyst: Active_FASLG
70. Regulation_of_cytosk. stability_on_membrane blebbing_using_Other: membrane blebbing => membrane blebbing
   inhibitor: cytosk. stability
71. Regulation_of_TRAF2_on_IKK_using_Physical Interaction (conformational transition): NonActive_IKK complex => Active_IKK complex
   catalyst: Active_TRAF2
72. Regulation_of_CASP8_on_RIPK1_using_Proteolytic Processing (degradation): NonActive_RIPK1 => Active_RIPK1
   inhibitor: Active_CASP8
73. Regulation_of_TNFSF10_on_TNFRSF10B_using_Physical Interaction (conformational transition): NonActive_TNFRSF10B => Active_TNFRSF10B
   catalyst: Active_TNFSF10
74. Regulation_of_TNFSF10_on_TNFRSF10A_using_Physical Interaction (conformational transition): NonActive_TNFRSF10A => Active_TNFRSF10A
   catalyst: Active_TNFSF10
75. Regulation_of_TNFRSF10B_on_FADD_using_Physical Interaction (conformational transition): NonActive_FADD => Active_FADD
   catalyst: Active_TNFRSF10B
76. Regulation_of_TNFRSF1A_on_RIPK1_using_Physical Interaction (conformational transition): NonActive_RIPK1 => Active_RIPK1
   catalyst: Active_TNFRSF1A
77. Regulation_of_TNFRSF1A_on_TRADD_using_Physical Interaction (conformational transition): NonActive_TRADD => Active_TRADD
   catalyst: Active_TNFRSF1A
78. Regulation_of_BAK1_on_HTRA2_using_Indirect: NonActive_HTRA2 => Active_HTRA2
   catalyst: Active_BAK1
79. Regulation_of_BAX_on_ENDOG_using_Indirect: NonActive_ENDOG => Active_ENDOG
   catalyst: Active_BAX
80. Regulation_of_myosin II_on_membrane blebbing_using_Dephosphorylation (dephosphorylation): membrane blebbing => membrane blebbing
   catalyst: Active_myosin II
81. Regulation_of_CASP2_on_GOLGA3_using_Proteolytic Processing (degradation): NonActive_GOLGA3 => Active_GOLGA3
   inhibitor: Active_CASP2
82. Regulation_of_CASP6_on_LMNA_using_Proteolytic Processing (degradation): NonActive_LMNA => Active_LMNA
   inhibitor: Active_CASP6
83. Regulation_of_BAK1_on_ENDOG_using_Indirect: NonActive_ENDOG => Active_ENDOG
   catalyst: Active_BAK1
84. Regulation_of_TRADD_on_FADD_using_Physical Interaction (conformational transition): NonActive_FADD => Active_FADD
   catalyst: Active_TRADD
85. Regulation_of_TRADD_on_TRAF2_using_Physical Interaction (conformational transition): NonActive_TRAF2 => Active_TRAF2
   catalyst: Active_TRADD

This is Apoptosis (SPIKE map).

Organism: Homo sapiens

Apoptosis, or type I cell death, is a form of programmed cell death characterized by fragmentation of the cytoplasm and nucleus, chromatin condensation and fragmentation, cytoskeletal collapse, membrane blebbing, and finally, disintegration of the cell into apoptotic bodies, which are engulfed by adjacent cells, thereby avoiding an inflammatory response. It serves to model tissues during embryonic development, to regulate cell number by eliminating excess cells, and to remove damaged, mutated or infected cells. Defective or excessive apoptosis can lead to cancer or autoimmune and degenerative diseases, respectively. Apoptosis is executed by a family of cysteine proteases, the caspases, which function in a proteolytic cascade that is initiated by either the intrinsic mitochondrial-based pathway leading to apoptosome formation, or the extrinsic pathway, which involves activation of death receptors by their extracellular ligands to form the DISC. The most distal caspases, known as the executioner caspases, cleave numerous cellular substrates, thereby leading to specific dismantling of the cell. Apoptosis is regulated by multiple proteins at several levels, including the Bcl-2 family, which regulate the release of apoptogenic factors from the mitochondria, and the IAP family, which regulate caspase activity, and is countered by survival signals eminating from the NF-kB signaling pathway. Although most of the regulation occurs at the post-translational level, involving protein-protein interactions, proteolysis, changes in subcellular localization and phosphorylation, transcriptional control, such as by p53, can also modulate the expression levels of several key apoptotic proteins. (part 1 of 2)